A KEGG ortholog group

[Pathways]
  Kaposi sarcoma-associated herpesvirus infection (map05167)
  Viral carcinogenesis (map05203)

[Networks]
  Kaposi sarcoma-associated herpesvirus (KSHV) (nt06164)
  Cell cycle (cancer) (nt06230)
  TLR signaling (nt06517)
  KSHV vIRF3 to TLR3-IRF7 signaling pathway (N00162)
  KSHV vIRF1/3 to p21-cell cycle G1/S (N00167)

[Functional classification]
  KEGG Orthology (KO) > Brite Hierarchies > Viral protein families > Viral proteins
  Viral proteins > dsDNA viruses > Kaposi's sarcoma-associated herpesvirus (Human herpesvirus 8)

This ortholog is KSHV interferon regulatory factor-like protein 3.
KEGG ortholog K21652
Symbol: vIRF3

[References]
  Lubyova B and Pitha PM. Characterization of a novel human herpesvirus 8-encoded protein, vIRF-3, that shows homology to viral and cellular interferon regulatory factors. J Virol 74:8194-201 (2000) doi:10.1128/JVI.74.17.8194-8201.2000
